A compound

Properties
* Formula: C20H22O6
* Exact mass: 358.1416
* Mol weight: 358.3851

Classification
* Lipids > PR  Prenol lipids > PR01 Isoprenoids > PR0104 C20 isoprenoids (diterpenes) > PR010406 Cycloaibetiane and Abeoabietaine diterpenoids

This compound is Coleone A.
KEGG compound C10317

Cross-references
* CAS: 1984-44-7
* PubChem: 12503
* ChEBI: 3812
* KNApSAcK: C00002808
* 3DMET: B05430
* NIKKAJI: J13.043E
